Drug: Fadrozole hydrochloride (USAN)
KEGG drug D02451

[Properties]
  Formula: C14H13N3. HCl
  Exact mass: 259.0876
  Mol weight: 259.7341

[Efficacy]
  Antineoplastic, Estrogen biosynthesis inhibitor

[Targets]
  CYP19A1 (ARO)

[Pathways of the targets]
  Steroid hormone biosynthesis (hsa00140)

[Class]
  Antineoplastic
  DG01596  Aromatase inhibitor

[Classification]
  Drug groups > Antineoplastic > DG01596  Aromatase inhibitor > DG01292  Fadrozole
  Target-based classification of drugs > Enzymes > Oxidoreductases (EC1) > Cytochrome P450 > CYP19A1 (ARO)

[Comment]
  Aromatase inhibitor
  Chemical structure group: DG01292

[Cross-references]
  CAS: 102676-31-3
  PubChem: 7849508
  ChEBI: 31589
  LigandBox: D02451
  NIKKAJI: J367.752D
